RER2 (SGD:S000000206)
GO-CAM causal activity model. Organism: Saccharomyces cerevisiae S288C.

Annotated activities:
- RER2 has ditrans,polycis-polyprenyl diphosphate synthase [(2E,6E)-farnesyl diphosphate specific] activity [PMID 11442630]
- RER2 acts in glycoprotein biosynthetic process [PMID 9858571]
- RER2 acts in dolichyl monophosphate biosynthetic process [PMID 25066056]
- RER2 acts in endoplasmic reticulum to Golgi vesicle-mediated transport [PMID 12911815]
- RER2 has prenyltransferase activity [PMID 17345630]
Other statements:
- RER2 (contributes to ditrans,polycis-polyprenyl diphosphate synthase [(2E,6E)-farnesyl diphosphate specific] activity) [PMID 25066056]
- RER2 (located in endoplasmic reticulum) [PMID 11442630]
- RER2 (located in lipid droplet) [PMID 24868093]
- RER2 (part of dehydrodolichyl diphosphate synthase complex) [PMID 25066056]